A biochemical reaction

Equation
S-Adenosyl-L-methionine + DNA <=> S-Adenosyl-L-homocysteine + 5-Methylcytosine in DNA

Compounds
* S-Adenosyl-L-methionine (C00019, C15H22N6O5S)
* S-Adenosyl-L-homocysteine (C00021, C14H20N6O5S)
* DNA (C00039, C10H17O8PR2(C5H8O5PR)n)
* 5-Methylcytosine in DNA (C02967, C10H16N3O7P(C5H8O5PR)n(C5H8O5PR)n)

Name of this reaction: S-adenosyl-L-methionine:DNA (cytosine-5-)-methyltransferase
KEGG reaction R00380

Enzymes
* DNA (cytosine-5-)-methyltransferase (EC 2.1.1.37)

Comment
* see R04858

Cross-references
* RHEA: 13684
